Dysfunctional Autophagy
Key event 1945, AOP-Wiki

Level of organisation: Cellular
Upstream events: Non-coding RNA expression profile alteration
Downstream events: Accumulation, Cytosolic toxic Tau oligomers; Emphysema

Part of:
- A cholesterol/glucose dysmetabolism initiated Tau-driven AOP toward memory loss (AO) in sporadic Alzheimer's Disease with plausible MIE's plug-ins for environmental neurotoxicants (AOP 429, as key event)
- Adverse outcome pathway of PM-induced respiratory toxicity (AOP 452, as key event)